Non-carrier-mediated transport across the mitochondrial membrane in an organism that the file does not name
Subsystem of OptFlux repository model iMA871, a genome-scale metabolic model of an organism that the file does not name. It holds 28 reactions.

reaction | equation | compartment | EC | gene rule | PMID
1036 | H2O_H2O [cytoplasm] <-> H2O_H2O [mitochondria] | several | - | - | -
1038 | CO2_CO2 [cytoplasm] <-> CO2_CO2 [mitochondria] | several | - | - | -
1037 | Oxygen_O2 [cytoplasm] <-> Oxygen_O2 [mitochondria] | several | - | - | -
1039 | NH3_H3N [cytoplasm] <-> NH3_H3N [mitochondria] | several | - | - | -
1042 | Acetate_C2H4O2 [cytoplasm] <-> Acetate_C2H4O2 [mitochondria] | several | - | - | -
1043 | Butanoate [extracellular] <-> Butanoate [cytoplasm] | several | - | - | -
1040 | Ethanol_C2H6O [cytoplasm] <-> Ethanol_C2H6O [mitochondria] | several | - | - | -
1041 | Acetaldehyde_C2H4O [cytoplasm] <-> Acetaldehyde_C2H4O [mitochondria] | several | - | - | -
1046 | Decanoate_C10H20O2 [extracellular] <-> Decanoate_C10H20O2 [cytoplasm] | several | - | - | -
1047 | Dodecanoate [extracellular] <-> Dodecanoate [cytoplasm] | several | - | - | -
1044 | Hexanoate_C6H12O2 [extracellular] <-> Hexanoate_C6H12O2 [cytoplasm] | several | - | - | -
1045 | Octanoate_C8H16O2 [extracellular] <-> Octanoate_C8H16O2 [cytoplasm] | several | - | - | -
1049 | Tetradecenoate_C14H25O2 [extracellular] <-> Tetradecenoate_C14H25O2 [cytoplasm] | several | - | - | -
1048 | Tetradecanoate [extracellular] <-> Tetradecanoate [cytoplasm] | several | - | - | -
1055 | Heptadecenoate_C17H31O2 [extracellular] <-> Heptadecenoate_C17H31O2 [cytoplasm] | several | - | - | -
1056 | Octadecanoate [extracellular] <-> Octadecanoate [cytoplasm] | several | - | - | -
1057 | Octadecenoate_C18H33O2 [extracellular] <-> Octadecenoate_C18H33O2 [cytoplasm] | several | - | - | -
1058 | Octadecadienoate_C18H31O2 [extracellular] <-> Octadecadienoate_C18H31O2 [cytoplasm] | several | - | - | -
1051 | Hexadecanoate [extracellular] <-> Hexadecanoate [cytoplasm] | several | - | - | -
1052 | Hexadecenoate_C16H29O2 [extracellular] <-> Hexadecenoate_C16H29O2 [cytoplasm] | several | - | - | -
1053 | Hexadecadienoate_C16H27O2 [extracellular] <-> Hexadecadienoate_C16H27O2 [cytoplasm] | several | - | - | -
1054 | Heptadecanoate_C17H34O2 [extracellular] <-> Heptadecanoate_C17H34O2 [cytoplasm] | several | - | - | -
1050 | Pentadecanoate_C15H29O2 [extracellular] <-> Pentadecanoate_C15H29O2 [cytoplasm] | several | - | - | -
1059 | Octadecatrienoate_C18H29O2 [extracellular] <-> Octadecatrienoate_C18H29O2 [cytoplasm] | several | - | - | -
1062 | Nonadecadienoate_C19H33O2 [extracellular] <-> Nonadecadienoate_C19H33O2 [cytoplasm] | several | - | - | -
1063 | Eicosanoate [extracellular] <-> Eicosanoate [cytoplasm] | several | - | - | -
1060 | Nonadecanoate_C19H37O2 [extracellular] <-> Nonadecanoate_C19H37O2 [cytoplasm] | several | - | - | -
1061 | Nonadecenoate_C19H35O2 [extracellular] <-> Nonadecenoate_C19H35O2 [cytoplasm] | several | - | - | -